Target: TELO2
Organism: Homo sapiens
Identifier: Q9Y4R8
Protein name: Telomere length regulation protein TEL2 homolog

Regulation collected from pathway and interaction resources:
1. CSNK2A1 (Casein kinase II subunit alpha) inhibits TELO2 [PhosphoSite, SIGNOR, iPTMnet; PMID 20864032, 23263282, 24656813]
2. CUL1+RBX1+SKP1 complex inhibits TELO2 [SIGNOR; PMID 23263282]
3. FBXO9 (F-box only protein 9) inhibits TELO2 [IntAct, SIGNOR; PMID 23263282]
4. Phosphorylation at Ser485 by CSNK2A1 [PhosphoSite]
5. Phosphorylation at Ser487 by CSNK2A1 [PhosphoSite, SIGNOR; PMID 20864032, 23263282]
6. Phosphorylation at Ser491 by CSNK2A1 [PhosphoSite, SIGNOR; PMID 20864032, 23263282]
7. Binding partners, no direction known: ATR [InnateDB, SPIKE; PMID 18160036]; KAT5 [HPRD, SPIKE; PMID 16169070]; PIH1D1 [HINT, IntAct, Lit-BM-17; PMID 24656813]; PRKDC [SPIKE; PMID 18160036]; SMG1 [InnateDB, SPIKE; PMID 18160036]; TRRAP [SPIKE; PMID 18160036]; TTI1 [HINT, IntAct, KEGG, SPIKE; PMID 20371770, 20810650, 34838521, 20427287, 20801936]

Intercellular roles and location: intracellular, transmembrane